Curated chemical-gene interactions, Comparative Toxicogenomics Database (part 6 of 7)
Organism: Rattus norvegicus

- bisphenol A promotes the reaction [the compound results in increased lipid droplet formation], in Liver (PMID 31661889)
- [Dietary Fats co-treated with the compound] results in increased lipid droplet formation, in Liver, Hepatocytes (PMID 32547146)
- the compound promotes the reaction [bisphenol A results in increased lipid droplet formation], in Liver (PMID 31661889)
- the compound results in increased lipid droplet formation, in Liver (PMID 31661889)
- kukoamine B inhibits the reaction [[Dietary Fats co-treated with the compound] results in increased lipid droplet formation], in Liver, Hepatocytes (PMID 32547146)
- Allopurinol inhibits the reaction [the compound results in decreased lipid homeostasis], in Serum (PMID 24491314)
- Allopurinol inhibits the reaction [[the compound results in decreased lipid homeostasis] which results in increased abundance of Cholesterol], in Serum (PMID 24491314)
- Allopurinol inhibits the reaction [[the compound results in decreased lipid homeostasis] which results in increased abundance of Fatty Acids, Nonesterified], in Serum (PMID 24491314)
- Allopurinol inhibits the reaction [[the compound results in decreased lipid homeostasis] which results in increased abundance of Triglycerides], in Serum (PMID 24491314)
- [Fenofibrate co-treated with Resveratrol] inhibits the reaction [the compound results in decreased lipid homeostasis], in Liver (PMID 26973390)
- [Fenofibrate co-treated with Resveratrol] inhibits the reaction [[the compound results in decreased lipid homeostasis] which results in increased abundance of Triglycerides], in Liver (PMID 26973390)
- Fenofibrate inhibits the reaction [the compound results in decreased lipid homeostasis], in Liver (PMID 26973390)
- Fenofibrate inhibits the reaction [the compound results in decreased lipid homeostasis], in Serum (PMID 26973390)
- Fenofibrate inhibits the reaction [[the compound results in decreased lipid homeostasis] which results in increased abundance of Triglycerides], in Liver (PMID 26973390)
- Fenofibrate inhibits the reaction [[the compound results in decreased lipid homeostasis] which results in increased abundance of Triglycerides], in Serum (PMID 26973390)
- the compound results in decreased lipid homeostasis, in Liver (PMID 26973390)
- the compound results in decreased lipid homeostasis, in Serum (PMID 24491314, 26973390)
- [the compound results in decreased lipid homeostasis] which results in increased abundance of Cholesterol, in Serum (PMID 24491314)
- [the compound results in decreased lipid homeostasis] which results in increased abundance of Fatty Acids, Nonesterified, in Serum (PMID 24491314)
- [the compound results in decreased lipid homeostasis] which results in increased abundance of Triglycerides, in Liver (PMID 26973390)
- [the compound results in decreased lipid homeostasis] which results in increased abundance of Triglycerides, in Serum (PMID 24491314, 26973390)
- Quercetin inhibits the reaction [the compound results in decreased lipid homeostasis], in Serum (PMID 24491314)
- Quercetin inhibits the reaction [[the compound results in decreased lipid homeostasis] which results in increased abundance of Cholesterol], in Serum (PMID 24491314)
- Quercetin inhibits the reaction [[the compound results in decreased lipid homeostasis] which results in increased abundance of Fatty Acids, Nonesterified], in Serum (PMID 24491314)
- Quercetin inhibits the reaction [[the compound results in decreased lipid homeostasis] which results in increased abundance of Triglycerides], in Serum (PMID 24491314)
- Resveratrol inhibits the reaction [the compound results in decreased lipid homeostasis], in Liver (PMID 26973390)
- Resveratrol inhibits the reaction [[the compound results in decreased lipid homeostasis] which results in increased abundance of Triglycerides], in Liver (PMID 26973390)
- APLN protein modified form inhibits the reaction [the compound results in increased lipid oxidation], in Serum (PMID 30710622)
- APLN protein modified form inhibits the reaction [the compound results in increased lipid oxidation], in Intra-Abdominal Fat (PMID 30710622)
- APLN protein modified form inhibits the reaction [[the compound results in increased lipid oxidation] which results in increased abundance of Malondialdehyde], in Serum (PMID 30710622)
- APLN protein modified form inhibits the reaction [[the compound results in increased lipid oxidation] which results in increased abundance of Malondialdehyde], in Intra-Abdominal Fat (PMID 30710622)
- Ascorbic Acid inhibits the reaction [the compound results in increased lipid oxidation], in Jejunum (PMID 31005848)
- Ascorbic Acid inhibits the reaction [[the compound results in increased lipid oxidation] which results in increased abundance of Thiobarbituric Acid Reactive Substances], in Jejunum (PMID 31005848)
- dapagliflozin inhibits the reaction [[Streptozocin co-treated with the compound] results in increased lipid oxidation], in Kidney (PMID 30551545)
- dapagliflozin inhibits the reaction [[[Streptozocin co-treated with the compound] results in increased lipid oxidation] which results in increased abundance of Malondialdehyde], in Kidney (PMID 30551545)
- [Fenofibrate co-treated with Resveratrol] inhibits the reaction [the compound results in increased lipid oxidation], in Liver (PMID 26973390)
- [Fenofibrate co-treated with Resveratrol] inhibits the reaction [[the compound results in increased lipid oxidation] which results in increased abundance of Malondialdehyde], in Liver (PMID 26973390)
- [the compound co-treated with Streptozocin] results in increased lipid oxidation, in Testis (PMID 33823243)
- [[the compound co-treated with Streptozocin] results in increased lipid oxidation] which results in increased abundance of Malondialdehyde, in Testis (PMID 33823243)
- the compound results in increased lipid oxidation, in Liver (PMID 22627169, 25679220, 26973390)
- the compound results in increased lipid oxidation, in Serum (PMID 30710622, 33118400)
- the compound results in increased lipid oxidation, in Intra-Abdominal Fat (PMID 30710622)
- the compound results in increased lipid oxidation, in Jejunum (PMID 31005848)
- the compound results in increased lipid oxidation, in Kidney (PMID 31233715)
- [the compound results in increased lipid oxidation] which results in increased abundance of Malondialdehyde, in Liver (PMID 26973390)
- [the compound results in increased lipid oxidation] which results in increased abundance of Malondialdehyde, in Serum (PMID 30710622, 33118400)
- [the compound results in increased lipid oxidation] which results in increased abundance of Malondialdehyde, in Intra-Abdominal Fat (PMID 30710622)
- [the compound results in increased lipid oxidation] which results in increased abundance of Malondialdehyde, in Kidney (PMID 31233715)
- [the compound results in increased lipid oxidation] which results in increased abundance of Thiobarbituric Acid Reactive Substances, in Liver (PMID 22627169, 25679220)
- [the compound results in increased lipid oxidation] which results in increased abundance of Thiobarbituric Acid Reactive Substances, in Jejunum (PMID 31005848)
- geraniol inhibits the reaction [the compound results in increased lipid oxidation], in Liver (PMID 25679220)
- geraniol inhibits the reaction [the compound results in increased lipid oxidation], in Jejunum (PMID 31005848)
- geraniol inhibits the reaction [[the compound results in increased lipid oxidation] which results in increased abundance of Thiobarbituric Acid Reactive Substances], in Liver (PMID 25679220)
- geraniol inhibits the reaction [[the compound results in increased lipid oxidation] which results in increased abundance of Thiobarbituric Acid Reactive Substances], in Jejunum (PMID 31005848)
- Glutamine inhibits the reaction [the compound results in increased lipid oxidation], in Kidney (PMID 31233715)
- Glutamine inhibits the reaction [[the compound results in increased lipid oxidation] which results in increased abundance of Malondialdehyde], in Kidney (PMID 31233715)
- Metformin inhibits the reaction [[the compound co-treated with Streptozocin] results in increased lipid oxidation], in Testis (PMID 33823243)
- Metformin inhibits the reaction [[[the compound co-treated with Streptozocin] results in increased lipid oxidation] which results in increased abundance of Malondialdehyde], in Testis (PMID 33823243)
- Metformin inhibits the reaction [the compound results in increased lipid oxidation], in Liver (PMID 22627169)
- Metformin inhibits the reaction [[Streptozocin co-treated with the compound] results in increased lipid oxidation], in Kidney (PMID 30551545)
- Metformin inhibits the reaction [[[Streptozocin co-treated with the compound] results in increased lipid oxidation] which results in increased abundance of Malondialdehyde], in Kidney (PMID 30551545)
- Pioglitazone inhibits the reaction [the compound results in increased lipid oxidation], in Liver (PMID 25679220)
- Pioglitazone inhibits the reaction [[the compound results in increased lipid oxidation] which results in increased abundance of Thiobarbituric Acid Reactive Substances], in Liver (PMID 25679220)
- Resveratrol inhibits the reaction [the compound results in increased lipid oxidation], in Liver (PMID 22627169, 26973390)
- Resveratrol inhibits the reaction [[the compound results in increased lipid oxidation] which results in increased abundance of Malondialdehyde], in Liver (PMID 26973390)
- Resveratrol inhibits the reaction [[the compound results in increased lipid oxidation] which results in increased abundance of Thiobarbituric Acid Reactive Substances], in Liver (PMID 22627169)
- [Streptozocin co-treated with the compound] results in increased lipid oxidation, in Kidney (PMID 30551545)
- [[Streptozocin co-treated with the compound] results in increased lipid oxidation] which results in increased abundance of Malondialdehyde, in Kidney (PMID 30551545)
- TNF protein affects the reaction [[the compound results in increased lipid oxidation] which results in increased abundance of Malondialdehyde], in Serum (PMID 33118400)
- vanillin inhibits the reaction [[the compound co-treated with Streptozocin] results in increased lipid oxidation], in Testis (PMID 33823243)
- vanillin inhibits the reaction [[[the compound co-treated with Streptozocin] results in increased lipid oxidation] which results in increased abundance of Malondialdehyde], in Testis (PMID 33823243)
- the compound promotes the reaction [Ozone results in increased macrophage migration], in Pericardium, Adipose Tissue, Adipocytes (PMID 23968387)
- the compound promotes the reaction [Ozone results in increased macrophage migration], in Kidney, Adipose Tissue, Adipocytes (PMID 23968387)
- the compound promotes the reaction [[Particulate Matter co-treated with Ozone] results in increased macrophage migration], in Pericardium, Adipose Tissue, Adipocytes (PMID 23968387)
- the compound promotes the reaction [[Particulate Matter co-treated with Ozone] results in increased macrophage migration], in Kidney, Adipose Tissue, Adipocytes (PMID 23968387)
- the compound promotes the reaction [Particulate Matter results in increased macrophage migration], in Pericardium, Adipose Tissue, Adipocytes (PMID 23968387)
- the compound promotes the reaction [Particulate Matter results in increased macrophage migration], in Kidney, Adipose Tissue, Adipocytes (PMID 23968387)
- the compound results in increased membrane lipid catabolic process, in Liver (PMID 15885234)
- PTMA protein inhibits the reaction [the compound results in increased membrane lipid catabolic process], in Liver (PMID 15885234)
- the compound affects memory (PMID 36049592)
- the compound inhibits the reaction [Risperidone results in increased mitochondrial depolarization], in Hepatocytes (PMID 27387968)
- the compound results in increased negative regulation of 1-phosphatidylinositol-3-kinase activity, in Heart Ventricles (PMID 33475235)
- Plant Extracts inhibits the reaction [the compound results in increased negative regulation of 1-phosphatidylinositol-3-kinase activity], in Heart Ventricles (PMID 33475235)
- the compound affects negative regulation of cAMP-dependent protein kinase activity, in Adipose Tissue (PMID 25108154)
- Metformin inhibits the reaction [the compound affects negative regulation of cAMP-dependent protein kinase activity], in Adipose Tissue (PMID 25108154)
- Resveratrol inhibits the reaction [the compound affects negative regulation of cAMP-dependent protein kinase activity], in Adipose Tissue (PMID 25108154)
- [[Dietary Fats co-treated with the compound] results in increased negative regulation of catalase activity] which results in decreased activity of CAT protein, in Liver (PMID 32547146)
- kukoamine B inhibits the reaction [[[Dietary Fats co-treated with the compound] results in increased negative regulation of catalase activity] which results in decreased activity of CAT protein], in Liver (PMID 32547146)
- the compound inhibits the reaction [Risperidone results in increased negative regulation of cell growth], in Hepatocytes (PMID 27387968)
- APLN protein modified form inhibits the reaction [the compound results in increased negative regulation of glutathione peroxidase activity], in Intra-Abdominal Fat (PMID 30710622)
- [Dietary Fats co-treated with the compound] results in increased negative regulation of glutathione peroxidase activity, in Liver (PMID 32547146)
- the compound results in increased negative regulation of glutathione peroxidase activity, in Intra-Abdominal Fat (PMID 30710622)
- kukoamine B inhibits the reaction [[Dietary Fats co-treated with the compound] results in increased negative regulation of glutathione peroxidase activity], in Liver (PMID 32547146)
- the compound results in increased negative regulation of nitric oxide biosynthetic process, in Serum (PMID 25679220)
- geraniol inhibits the reaction [the compound results in increased negative regulation of nitric oxide biosynthetic process], in Serum (PMID 25679220)
- Pioglitazone inhibits the reaction [the compound results in increased negative regulation of nitric oxide biosynthetic process], in Serum (PMID 25679220)
- [the compound co-treated with Streptozocin] results in increased negative regulation of phosphatase activity, in Testis (PMID 33823243)
- [[the compound co-treated with Streptozocin] results in increased negative regulation of phosphatase activity] which results in decreased nucleoside triphosphate diphosphatase activity, in Testis (PMID 33823243)
- Metformin inhibits the reaction [[the compound co-treated with Streptozocin] results in increased negative regulation of phosphatase activity], in Testis (PMID 33823243)
- Metformin inhibits the reaction [[[the compound co-treated with Streptozocin] results in increased negative regulation of phosphatase activity] which results in decreased nucleoside triphosphate diphosphatase activity], in Testis (PMID 33823243)
- vanillin inhibits the reaction [[the compound co-treated with Streptozocin] results in increased negative regulation of phosphatase activity], in Testis (PMID 33823243)
- vanillin inhibits the reaction [[[the compound co-treated with Streptozocin] results in increased negative regulation of phosphatase activity] which results in decreased nucleoside triphosphate diphosphatase activity], in Testis (PMID 33823243)
- the compound results in increased negative regulation of P-type sodium:potassium-exchanging transporter activity, in Kidney (PMID 31233715)
- Glutamine inhibits the reaction [the compound results in increased negative regulation of P-type sodium:potassium-exchanging transporter activity], in Kidney (PMID 31233715)
- APLN protein modified form inhibits the reaction [the compound results in increased negative regulation of superoxide dismutase activity], in Intra-Abdominal Fat (PMID 30710622)
- dapagliflozin inhibits the reaction [[Streptozocin co-treated with the compound] results in increased negative regulation of superoxide dismutase activity], in Kidney (PMID 30551545)
- [Dietary Fats co-treated with the compound] results in increased negative regulation of superoxide dismutase activity, in Liver (PMID 32547146)
- [the compound co-treated with Streptozocin] results in increased negative regulation of superoxide dismutase activity, in Testis (PMID 33823243)
- the compound results in increased negative regulation of superoxide dismutase activity, in Intra-Abdominal Fat (PMID 30710622)
- kukoamine B inhibits the reaction [[Dietary Fats co-treated with the compound] results in increased negative regulation of superoxide dismutase activity], in Liver (PMID 32547146)
- Metformin inhibits the reaction [[the compound co-treated with Streptozocin] results in increased negative regulation of superoxide dismutase activity], in Testis (PMID 33823243)
- [Streptozocin co-treated with the compound] results in increased negative regulation of superoxide dismutase activity, in Kidney (PMID 30551545)
- vanillin inhibits the reaction [[the compound co-treated with Streptozocin] results in increased negative regulation of superoxide dismutase activity], in Testis (PMID 33823243)
- Allopurinol inhibits the reaction [the compound results in decreased nitric oxide biosynthetic process], in Kidney (PMID 19605544)
- bisphenol A diglycidyl ether inhibits the reaction [caryophyllene inhibits the reaction [[Dietary Fats co-treated with the compound] results in increased nitric oxide biosynthetic process]], in Aorta (PMID 30343038)
- caryophyllene inhibits the reaction [[Dietary Fats co-treated with the compound] results in increased nitric oxide biosynthetic process], in Aorta (PMID 30343038)
- [Dietary Fats co-treated with the compound] results in increased nitric oxide biosynthetic process, in Aorta (PMID 30343038)
- ferulic acid inhibits the reaction [the compound inhibits the reaction [Acetylcholine results in increased nitric oxide biosynthetic process]], in Aorta (PMID 27287418)
- the compound inhibits the reaction [Acetylcholine results in increased nitric oxide biosynthetic process], in Aorta (PMID 27287418)
- the compound results in decreased nitric oxide biosynthetic process, in Kidney (PMID 19605544)
- iodopravadoline inhibits the reaction [caryophyllene inhibits the reaction [[Dietary Fats co-treated with the compound] results in increased nitric oxide biosynthetic process]], in Aorta (PMID 30343038)
- Pioglitazone inhibits the reaction [[Dietary Fats co-treated with the compound] results in increased nitric oxide biosynthetic process], in Aorta (PMID 30343038)
- Quercetin inhibits the reaction [the compound results in decreased nitric oxide biosynthetic process], in Kidney (PMID 19605544)
- Rutin inhibits the reaction [the compound results in decreased nitric oxide biosynthetic process], in Kidney (PMID 19605544)
- zopolrestat inhibits the reaction [the compound inhibits the reaction [Acetylcholine results in increased nitric oxide biosynthetic process]], in Aorta (PMID 27287418)
- the compound results in increased nitric oxide metabolic process, in Kidney (PMID 31233715)
- [the compound results in increased nitric oxide metabolic process] which results in decreased abundance of Nitric Oxide, in Kidney (PMID 31233715)
- Glutamine inhibits the reaction [the compound results in increased nitric oxide metabolic process], in Kidney (PMID 31233715)
- Glutamine inhibits the reaction [[the compound results in increased nitric oxide metabolic process] which results in decreased abundance of Nitric Oxide], in Kidney (PMID 31233715)
- Allopurinol inhibits the reaction [the compound results in increased positive regulation of adipose tissue development], in Body Regions (PMID 24491314)
- Carnitine inhibits the reaction [[Dietary Fats co-treated with the compound] results in increased positive regulation of adipose tissue development], in Intra-Abdominal Fat (PMID 30256492)
- [Dietary Fats co-treated with the compound] results in increased positive regulation of adipose tissue development, in Intra-Abdominal Fat (PMID 30256492)
- Fatty Acids, Omega-3 inhibits the reaction [[Dietary Fats co-treated with the compound] results in increased positive regulation of adipose tissue development], in Intra-Abdominal Fat (PMID 30256492)
- the compound results in increased positive regulation of adipose tissue development, in Body Regions (PMID 24491314)
- Metformin inhibits the reaction [[Dietary Fats co-treated with the compound] results in increased positive regulation of adipose tissue development], in Intra-Abdominal Fat (PMID 30256492)
- Quercetin inhibits the reaction [the compound results in increased positive regulation of adipose tissue development], in Body Regions (PMID 24491314)
- Allopurinol inhibits the reaction [the compound results in decreased positive regulation of ammonia assimilation cycle], in Hypothalamus (PMID 24491314)
- the compound results in decreased positive regulation of ammonia assimilation cycle, in Hypothalamus (PMID 24491314)
- Quercetin inhibits the reaction [the compound results in decreased positive regulation of ammonia assimilation cycle], in Hypothalamus (PMID 24491314)
- the compound results in increased positive regulation of apoptotic DNA fragmentation, in Heart Ventricles (PMID 33475235)
- Plant Extracts inhibits the reaction [the compound results in increased positive regulation of apoptotic DNA fragmentation], in Heart Ventricles (PMID 33475235)
- [the compound co-treated with Streptozocin] results in increased positive regulation of ATP-dependent activity, in Testis (PMID 33823243)
- Metformin inhibits the reaction [[the compound co-treated with Streptozocin] results in increased positive regulation of ATP-dependent activity], in Testis (PMID 33823243)
- vanillin inhibits the reaction [[the compound co-treated with Streptozocin] results in increased positive regulation of ATP-dependent activity], in Testis (PMID 33823243)
- the compound results in increased positive regulation of cell size, in Abdominal Fat, Adipocytes (PMID 23968387)
- the compound results in increased positive regulation of cell size, in Pericardium, Adipose Tissue, Adipocytes (PMID 23968387)
- the compound results in increased positive regulation of cell size, in Kidney, Adipose Tissue, Adipocytes (PMID 23968387)
- the compound results in increased positive regulation of cholesterol biosynthetic process, in Liver (PMID 17883899)
- dapagliflozin inhibits the reaction [[Streptozocin co-treated with the compound] results in increased positive regulation of collagen biosynthetic process], in Kidney (PMID 30551545)
- dapagliflozin promotes the reaction [Metformin inhibits the reaction [[Streptozocin co-treated with the compound] results in increased positive regulation of collagen biosynthetic process]], in Kidney (PMID 30551545)
- Metformin inhibits the reaction [[Streptozocin co-treated with the compound] results in increased positive regulation of collagen biosynthetic process], in Kidney (PMID 30551545)
- [Streptozocin co-treated with the compound] results in increased positive regulation of collagen biosynthetic process, in Kidney (PMID 30551545)
- [[Dietary Fats co-treated with the compound] results in increased positive regulation of cytokine production involved in inflammatory response] which results in increased expression of and results in increased secretion of IL1B protein, in Serum (PMID 32547146)
- [[Dietary Fats co-treated with the compound] results in increased positive regulation of cytokine production involved in inflammatory response] which results in increased expression of and results in increased secretion of IL6 protein, in Serum (PMID 32547146)
- [[Dietary Fats co-treated with the compound] results in increased positive regulation of cytokine production involved in inflammatory response] which results in increased expression of and results in increased secretion of TNF protein, in Serum (PMID 32547146)
- kukoamine B inhibits the reaction [[[Dietary Fats co-treated with the compound] results in increased positive regulation of cytokine production involved in inflammatory response] which results in increased expression of and results in increased secretion of IL1B protein], in Serum (PMID 32547146)
- kukoamine B inhibits the reaction [[[Dietary Fats co-treated with the compound] results in increased positive regulation of cytokine production involved in inflammatory response] which results in increased expression of and results in increased secretion of IL6 protein], in Serum (PMID 32547146)
- kukoamine B inhibits the reaction [[[Dietary Fats co-treated with the compound] results in increased positive regulation of cytokine production involved in inflammatory response] which results in increased expression of and results in increased secretion of TNF protein], in Serum (PMID 32547146)
- [the compound co-treated with Streptozocin] results in increased positive regulation of fructose 1,6-bisphosphate 1-phosphatase activity, in Testis (PMID 33823243)
- Metformin inhibits the reaction [[the compound co-treated with Streptozocin] results in increased positive regulation of fructose 1,6-bisphosphate 1-phosphatase activity], in Testis (PMID 33823243)
- vanillin inhibits the reaction [[the compound co-treated with Streptozocin] results in increased positive regulation of fructose 1,6-bisphosphate 1-phosphatase activity], in Testis (PMID 33823243)
- [the compound co-treated with Streptozocin] results in increased positive regulation of hydrolase activity, in Testis (PMID 33823243)
- Metformin inhibits the reaction [[the compound co-treated with Streptozocin] results in increased positive regulation of hydrolase activity], in Testis (PMID 33823243)
- vanillin inhibits the reaction [[the compound co-treated with Streptozocin] results in increased positive regulation of hydrolase activity], in Testis (PMID 33823243)
- Allopurinol inhibits the reaction [the compound results in decreased positive regulation of insulin receptor signaling pathway], in Hypothalamus (PMID 24491314)
- the compound results in decreased positive regulation of insulin receptor signaling pathway, in Hypothalamus (PMID 24491314)
- Quercetin inhibits the reaction [the compound results in decreased positive regulation of insulin receptor signaling pathway], in Hypothalamus (PMID 24491314)
- [the compound co-treated with Streptozocin] results in increased positive regulation of lipase activity, in Testis (PMID 33823243)
- Metformin inhibits the reaction [[the compound co-treated with Streptozocin] results in increased positive regulation of lipase activity], in Testis (PMID 33823243)
- vanillin inhibits the reaction [[the compound co-treated with Streptozocin] results in increased positive regulation of lipase activity], in Testis (PMID 33823243)
- the compound results in increased positive regulation of lipid biosynthetic process, in Liver (PMID 37186242)
- the compound results in increased positive regulation of lipid biosynthetic process, in Liver, Cell Line (PMID 37186242)
- nuciferine inhibits the reaction [the compound results in increased positive regulation of lipid biosynthetic process], in Liver (PMID 37186242)
- nuciferine inhibits the reaction [the compound results in increased positive regulation of lipid biosynthetic process], in Liver, Cell Line (PMID 37186242)
- [the compound co-treated with Streptozocin] results in increased positive regulation of nitric oxide biosynthetic process, in Testis (PMID 33823243)
- the compound results in increased positive regulation of nitric oxide biosynthetic process, in Serum (PMID 22627169)
- the compound results in increased positive regulation of nitric oxide biosynthetic process, in Liver (PMID 25679220)
- geraniol inhibits the reaction [the compound results in increased positive regulation of nitric oxide biosynthetic process], in Liver (PMID 25679220)
- Metformin inhibits the reaction [[the compound co-treated with Streptozocin] results in increased positive regulation of nitric oxide biosynthetic process], in Testis (PMID 33823243)
- Metformin inhibits the reaction [the compound results in increased positive regulation of nitric oxide biosynthetic process], in Serum (PMID 22627169)
- Pioglitazone inhibits the reaction [the compound results in increased positive regulation of nitric oxide biosynthetic process], in Liver (PMID 25679220)
- Resveratrol inhibits the reaction [the compound results in increased positive regulation of nitric oxide biosynthetic process], in Serum (PMID 22627169)
- vanillin inhibits the reaction [[the compound co-treated with Streptozocin] results in increased positive regulation of nitric oxide biosynthetic process], in Testis (PMID 33823243)
- Carnitine inhibits the reaction [[Dietary Fats co-treated with the compound] results in increased positive regulation of organ growth], in Liver (PMID 30256492)
- Carnitine inhibits the reaction [[Dietary Fats co-treated with the compound] results in increased positive regulation of organ growth], in Heart (PMID 30256492)
- [Dietary Fats co-treated with the compound] results in increased positive regulation of organ growth, in Liver (PMID 30256492)
- [Dietary Fats co-treated with the compound] results in increased positive regulation of organ growth, in Heart (PMID 30256492)
- Fatty Acids, Omega-3 inhibits the reaction [[Dietary Fats co-treated with the compound] results in increased positive regulation of organ growth], in Liver (PMID 30256492)
- Fatty Acids, Omega-3 inhibits the reaction [[Dietary Fats co-treated with the compound] results in increased positive regulation of organ growth], in Heart (PMID 30256492)
- Metformin inhibits the reaction [[Dietary Fats co-treated with the compound] results in increased positive regulation of organ growth], in Liver (PMID 30256492)

Compound: Fructose (MeSH D005632)
